Alkaloids biosynthesis in Homo sapiens
Subsystem of Human-GEM, a genome-scale metabolic model of Homo sapiens. It holds 2 reactions.

reaction | equation | compartment | EC | gene rule | PMID
MAR00447: Ecgonine Isomerase, Endoplasmatic Reticulum | ecgonine <=> Pseudoecgonine | endoplasmic reticulum | - | - | 8572717
MAR01591: pseudoecgonine-CoA transferase, endoplasmatic reticulum | ATP + CoA + H+ + Pseudoecgonine => AMP + PPi + pseudoecgonyl-CoA | endoplasmic reticulum | - | - | 8572717